Automatic matches of the figure's words to Homo sapiens gene names (unchecked): TLR4, INS, NLRP1, CGAS, APCS

Caption: Key discoveries in PRRs. a The proposal of the Infectious-Non-Self (INS) model. In 1989, Charles A. Janeway introduced a revolutionary hypothesis within the self-non-self model of immunity. He proposed that the innate immune system possesses a unique capacity to detect microbial infections (named PAMPs) via receptors, which are primarily expressed on APCs and are named PRRs. b The proposal of the Danger/injury model. Building on the foundation established by self-non-self models, Polly Matzinger introduced and elaborated the danger/injury model in immunology in 1994. This revolutionary proposal represented a significant shift in immunological thought. It posited that PRRs can be activated not only by foreign antigens but also by endogenous cellular alarm signals (named DAMPs) released by distressed or injured cells. This insight profoundly reshaped our view of the immune system’s responsiveness to cellular distress. c The Discovery of TLR4. In 1997, Jules Hoffmann found that mutated “Toll” receptors in fruit flies showed increased vulnerability to fungal infections. This discovery laid the foundation for understanding the role of Toll-like receptors in the innate immune response. In 1998, Alexander Poltorak and his colleagues identified mutations in the Tlr4 gene while investigating the defects in lipopolysaccharide (LPS) signaling in C3H/HeJ and C57BL/10ScCr mouse strains. This discovery provided definitive evidence for the pivotal role of TLR4 in LPS recognition and unveiled its significance in the innate immune response of mammals. d The Discovery of other TLRs. Subsequently, other TLRs including TLR3, TLR5, and TLR 9 have been discovered in succession during 2000-2001. e The introduction of the inflammasome. The term “inflammasome” was introduced by Jurg Tschopp and his colleagues in 2002. The first inflammasome to be identified was NACHT, LRR, and PYD domains-containing protein 1 (NLRP1) in 2002, and NLRP3 quickly followed this in 2004. f The discovery of cGAS. The cGAS pathway, discovered in 2013 by Professor Zhijian Chen, is capable of recognizing pathogenic double-stranded DNA molecules and serves as one of the pivotal signals in initiating antiviral innate immune defense. This finding obtained the Lasker Award for Basic Medical Research in September 2024. This figure is created by BioRender (https://app.biorender.com)
Paper: Pattern recognition receptors: function, regulation and therapeutic potential. Ruochan Chen, et al. Signal Transduct Target Ther. 2025;10(NA). PMC12246121, F1
Pathway figure: Key discoveries in PRRs
